AGBL5 (Homo sapiens): relations recorded in Comparative Toxicogenomics Database
Gene-to-gene relations here were derived automatically, often by joining two papers through a shared chemical. They need not mean that one gene acts on the other.

AGBL5 has its expression controlled by NOG [PMID 27188386].
AGBL5 is affected by 2-methylcholine [PMID 21179406]; acrolein [PMID 32699268]; acrylamide [PMID 32763439]; all-trans-retinoic acid [PMID 33167477]; alpha-pinene [PMID 32699268]; benzo[a]pyrene diol epoxide I [PMID 19150397]; bisphenol A [PMID 21786754, 25181051, 30903817]; butanal [PMID 26079696]; cisplatin [PMID 27392435]; copper(II) sulfate [PMID 19549813]; cyclosporin A [PMID 25562108, 27989131]; dorsomorphin [PMID 27188386]; doxorubicin [PMID 29803840]; entinostat [PMID 27188386]; ethyl methanesulfonate [PMID 23649840]; methyl methanesulfonate [PMID 23649840]; methylmercury chloride [PMID 28001369]; nickel sulfate [PMID 22714537]; ozone [PMID 32699268]; paracetamol [PMID 22230336, 29067470, 33387578]; phenylmercury acetate [PMID 26272509, 27188386]; silicon dioxide [PMID 34973136]; sunitinib [PMID 31533062]; thimerosal [PMID 27188386]; valproic acid [PMID 23179753, 25979313, 29154799, 37505509].
AGBL5 is affected by volatile organic compound [PMID 32699268].